Organism: Pseudomonas aeruginosa PAO1
Source: Abasy Atlas
Method: natural decomposition of the regulatory network into locally independent modules

Genes:
- PA2251
- PA2252
- ansA: L-asparaginase I

Regulatory module: Module M38: cellular amino acid metabolic process
Enriched processes: cellular amino acid metabolic process (GO:0006520, q = 4.2e-02)
